Regulon: MalR regulon
Species: Alteromonas macleodii 'Deep ecotype'
Database: RegPrecise 3
Biological process: Maltose utilization; Maltodextrin utilization
Effector: Maltose
Regulator family: LacI
Regulator locus tag: MADE_01891
Regulog: MalR - Alteromonadales
Regulator type: Transcription factor
Regulation mode: repressor
Size: 12 genes in 6 operons
Method: comparative genomics reconstruction; positions are relative to the first gene's start codon

Regulated operons:
- malQ-glgB-glgX. Site: TATTGCAATCGTATTCAGAT at -124 (score 5.2). Genes: malQ (MADE_01251): 4-alpha-glucanotransferase (amylomaltase) (EC 2.4.1.25); glgB (MADE_01252): 1,4-alpha-glucan (glycogen) branching enzyme, GH-13-type (EC 2.4.1.18); glgX (MADE_01253): Glycogen debranching enzyme (EC 3.2.1.-).
- susA-malT-cgt. Site: CGGTGAATACGTATGCAGAG at -97 (score 5.5). Genes: susA (MADE_01888): Neopullulanase (EC 3.2.1.135); malT (MADE_01889): Predicted maltose transporter MalT; cgt (MADE_01890): Cyclomaltodextrin glucanotransferase EC=2.4.1.19.
- omp(Mal)-trpH. Site: TATTGAATACGTATGCAGGC at -134 (score 6.1). Genes: omp(Mal) (MADE_01879): Predicted maltose-specific outer membrane transporter, TonB-dependent; trpH (MADE_01880): Tryptophan halogenase.
- amyA. Site: TTTTGAATACGTATGCATGT at -130 (score 6). Genes: amyA (MADE_01887): Alpha-amylase (EC 3.2.1.1).
- aglA. Site: CAATGAATACGTATGTTTAT at -120 (score 4.9). Genes: aglA (MADE_03950): Alpha-glucosidase (EC 3.2.1.20).
- omp(Mal)2-pulA. Site: AAATGAATACGTATGCACAG at -130 (score 5.7). Genes: omp(Mal)2 (MADE_01881): Predicted maltose-specific outer membrane transporter, TonB-dependent; pulA (MADE_01882): Alpha-1,6-glucosidases, pullulanase-type.
